GIS3 (SGD:S000004084)
Organism: Saccharomyces cerevisiae S288C
Type: Gene Ontology causal activity model

Annotated activities:
- GIS3 has no recorded molecular function [no data found: GO_REF:0000015]
- GIS3 acts in intracellular signal transduction [mutant phenotype: PMID 10628841]
Other statements:
- GIS3 (located in cytoplasm) [high throughput direct assay: PMID 14562095]
- GIS3 (located in nucleus) [high throughput direct assay: PMID 14562095]